YJR026W (SGD:S000003787)
Organism: Saccharomyces cerevisiae S288C
Type: Gene Ontology causal activity model

Annotated activities:
- YJR026W has RNA binding [sequence similarity: PMID 9582191]
- YJR026W acts in retrotransposition [sequence similarity: PMID 9582191]
Other statements:
- YJR026W (located in retrotransposon nucleocapsid) [sequence similarity: PMID 9582191]